Candidate Homo sapiens genes, from OCR of the figure and alias matching: NAGA, ZMYM2, WNT2, BCS1L, ZNF469, RBM8A

Caption: Integrated regulatory model of lactulose-induced osmotic and metabolic stress responses and coordinated repression of motility, curli-dependent biofilm formation, and fimbrial expression in NTS. Lactulose exposure induces osmotic and envelope stress, triggering the activation of the EnvZ/OmpR and Cpx envelope stress response systems. EnvZ/OmpR signaling promotes repression of the flagellar master regulator flhDC, resulting in downstream inhibition of flagellar gene expression and reduced motility. In parallel, activation of the Cpx pathway through NlpE, an OmpA-associated outer membrane sensor of the Cpx envelope stress response,, together with metabolic signaling associated with amino sugar flux (including GlcNAc and GlcNAc-6-P), contributes to repression of curli biosynthesis through inhibition of the CsgD regulon. Concurrently, lactulose induced the metabolic repression activity of the leucine-responsive regulatory protein (Lrp), which is predicted to decrease fimZ expression, thereby reducing activation of the fimA promoter and suppressing type 1 fimbrial production. The box on the bottom left shows upregulation of the bcs-mediated cellulose biosynthesis pathway together with increased cellulase A expression, suggesting simultaneous cellulose production and degradation despite downregulation of csgD, a known regulator associated with csg expression. Collectively, these interconnected regulatory pathways integrate environmental osmotic stress and metabolic state to coordinately suppress motility, extracellular matrix formation, and fimbrial-mediated adhesion while maintaining active carbohydrate utilization. The red arrows indicate downregulated genes/operons, green arrows indicate upregulated genes/operons, and T-bars indicate predicted blocked pathways. Part of the figure was created using Biorender.com
Paper: Lactulose-Induced Transcriptional Reprogramming and Repression of Persistence-Associated Phenotypes in Non-Typhoidal Salmonella enterica. Juned Ahmed, et al. Pathogens. 2026 Jun;15(6). PMC13304739, F9
Pathway figure: Integrated regulatory model of lactulose-induced osmotic and metabolic stress responses and coordinated repression of motility, curli-dependent biofilm formation, and fimbrial expression in NTS
